Ifi204 (MGI:MGI:96429)
Organism: Mus musculus
Type: Gene Ontology causal activity model

Annotated activities:
- Ifi204 has double-stranded DNA binding [PMID 19158679]
- Ifi204 acts causally upstream of or within positive regulation of osteoblast differentiation [PMID 15557274]
- Ifi204 acts causally upstream of or within inner ear development [PMID 21795542]
- Ifi204 acts causally upstream of or within intrinsic apoptotic signaling pathway in response to DNA damage by p53 class mediator [PMID 14654789]
- Ifi204 acts causally upstream of or within regulation of transcription by RNA polymerase II [PMID 15557274]
- Ifi204 acts causally upstream of or within response to bacterium [PMID 23012479]
- Ifi204 acts causally upstream of or within cellular response to interferon-beta [PMID 19158679]
- Ifi204 has protein binding; input Runx2 [PMID 15557274]
- Ifi204 has transcription coregulator activity [PMID 15557274]
Other statements:
- Ifi204 (located in nuclear speck) [PMID 19158679]
- Ifi204 (located in nucleolus) [PMID 14654789]
- Ifi204 (located in nucleoplasm) [PMID 14654789]
- Ifi204 (located in nucleus) [PMID 19158679]